Organism: Bacillus subtilis 168
Source: SubtiWiki

Genes in order:
1. ywcI (BSU_38080): unknown
2. sacT (BSU_38070): transcriptional antiterminator

Repressed by: dnaA

Operon: ywcI to sacT operon
